Pathway figure: Substance transport relationship between AMF and the continuum formed by the collaborating bacteria [94]
Paper: Arbuscular Mycorrhizal Fungi as Core Engineers in Synthetic Microbial Communities: Boosting Plant Growth and Soil Health for Sustainable Agriculture. Yinan Zeng, et al. J Fungi (Basel). 2025 Nov;11(11). PMC12653914, F4

Caption: The substance transport relationship between AMF and the continuum formed by the collaborating bacteria [94]. (A) shows the spatial relationship between the various parts of the continuum and the overall direction of material transport in the continuum (carbon and mineral nutrient flow); (B) shows the mechanism of bacterial-AMF interactions in the mycelium, including direct and indirect regulation; (C) shows in detail the mineralization transport pathway of P, which accounts for most of the nutrient transport, in the plant-AMF-bacteria continuum
